Coenzyme F420 biosynthesis in Streptomyces avermitilis (strain ATCC 31267 / DSM 46492 / JCM 5070 / NBRC 14893 / NCIMB 12804 / NRRL 8165 / MA-4680)

Class: Cofactor biosynthesis

Member: Phosphoenolpyruvate transferase, gene fbiA (SAV_5040), UniProt Q82DE2, EC 2.7.8.28
  enolpyruvoyl-2-diphospho-5'-guanosine + 7,8-didemethyl-8-hydroxy-5-deazariboflavin = dehydro coenzyme F420-0 + GMP + H(+) [RHEA:27510]
  Cofactors: Mg(2+)
  Function: Catalyzes the transfer of the phosphoenolpyruvate moiety from enoylpyruvoyl-2-diphospho-5'-guanosine (EPPG) to 7,8-didemethyl-8-hydroxy-5-deazariboflavin (FO) with the formation of dehydro coenzyme F420-0 and GMP.
  Evidence for the pathway: by sequence model
Member: Bifunctional F420 biosynthesis protein FbiB, gene fbiB (SAV_5039), UniProt Q82DE3, EC 6.3.2.31, 6.3.2.34, 1.3.8.17
  oxidized coenzyme F420-0 + GTP + L-glutamate = oxidized coenzyme F420-1 + GDP + phosphate + H(+) [RHEA:30555]
  oxidized coenzyme F420-0 + FMN + H(+) = dehydro coenzyme F420-0 + FMNH2 [RHEA:60360]
  oxidized coenzyme F420-1 + GTP + L-glutamate = oxidized coenzyme F420-2 + GDP + phosphate + H(+) [RHEA:30523]
  Cofactors: Mg(2+), Mn(2+), K(+)
  Evidence for the pathway: by sequence model
Member: Phosphoenolpyruvate guanylyltransferase, gene fbiD (SAV_2682), UniProt Q82JS2, EC 2.7.7.105
  phosphoenolpyruvate + GTP + H(+) = enolpyruvoyl-2-diphospho-5'-guanosine + diphosphate [RHEA:30519]
  Evidence for the pathway: by sequence model
